Small molecule activation of the unfolded protein response improves the folding, trafficking, and function of folding compromised secreted proteins
Chemical and Biological Approaches for Adapting Proteostasis to Ameliorate Protein Misfolding and Aggregation Diseases–Progress and Prognosis. Susan L. Lindquist, et al. Cold Spring Harb Perspect Biol. 2011 Dec;3(12):a004507. PMC3225948, F8

Small molecule activation of the unfolded protein response improves the folding, trafficking, and function of folding compromised secreted proteins. Small molecule activation of one or more arms of the unfolded protein response stress responsive signaling pathway () in patient-derived fibroblasts partially restores mutant enzyme folding, trafficking and lysosomal activity in the case of mutated, misfolding-prone enzymes associated with distinct lysosomal storage diseases. Chaperones and folding enzymes, increased in concentration in response to activation of the unfolded protein response, bind to folding intermediates and transition states of proteins undergoing folding, resculpting the folding free energy diagrams of misfolding-prone enzymes so as to maximize the population of the folded ensemble, while minimizing misfolding and aggregation–increasing the concentration of properly folded mutant enzyme that can traffic to the acidic environment of the lysosome, the environment in which these enzymes were evolved to function. (Figure adapted from and reprinted, with permission, from Elsevier © 2008.)
